D-Galactonolactone (cpd14472) in ModelSEED biochemistry

KEGG C15483

Formed in:
- NADP + Galactose <=> NADPH + H+ + D-Galactonolactone (rxn07185, EC 1.1.1.120)
- NADP + beta D-Galactose <=> NADPH + H+ + D-Galactonolactone (rxn15654, EC 1.1.1.120)
- NADP + alpha-D-Galactose <=> NADPH + H+ + D-Galactonolactone (rxn15655, EC 1.1.1.120)